MNXR199466: reaction in the MetaNetX namespace

Reaction: 2-oxoglutarate (MNXM1368744) + a (3R)-3-[(carboxylmethyl)amino]fatty acid (MNXM1562759) + O2 (MNXM735438) = CO2 (MNXM13) + a (3R)-3-{[carboxy(hydroxy)methyl]amino}fatty acid (MNXM1562760) + succinate (MNXM25)
Not balanced or not checked.

The same reaction in each source database:
- MetaCyc RXN-22673: a (3R)-3-[(carboxylmethyl)amino]fatty acid + 2-oxoglutarate + dioxygen => a (3R)-3-{[carboxy(hydroxy)methyl]amino}fatty acid + succinate + CO2
